Candidate Homo sapiens genes, from OCR of the figure and alias matching: PF4, CXCL13, CTNNB1, CXCL12, CXCL3, CXCL14, CXCL9, CXCL5, PPBP, CXCL6, CXCL11, CXCL8, CXCL1, CXCL10, CXCL2, IFNG

Caption: Consequences of dysregulated Wnt/b-catenin signaling on HIV replication in the CNS. HIV crosses the blood–brain barrier either through migration of HIV-infected monocytes or possibly transcytosis of cell-free virus that infects macrophages/microglia in the brain parenchyma. Infected cells begin to produce viral particles, inflammatory mediators (IFNγ), and viral proteins (Tat, gp120, Vpr) that lead to further activation and/or infection of local macrophages and microglia and contribute to dysregulation of the Wnt/ β-catenin pathway in neurons and glia. Dysregulated Wnt/ β-catenin signaling (a) primes astrocytes to support productive HIV infection and enhances HIV replication in macrophages/microglia and (b) contributes to dysregulation and/or apoptosis of neurons and glia. Active HIV replication, in turn, amplifies production of inflammatory mediators and HIV verotoxins that cause further dysregulation and/or apoptosis of CNS cells as well as recruitment of leukocytes into the brain
Paper: Role of β-Catenin/TCF-4 Signaling in HIV Replication and Pathogenesis: Insights to Informing Novel Anti-HIV Molecular Therapeutics. Lisa J. Henderson, et al. J Neuroimmune Pharmacol. ;6(2):10.1007/s11481-011-9266-7. PMC3836044, F3
Pathway figure: Consequences of dysregulated Wnt/b-catenin signaling on HIV replication in the CNS
